Relations of Homo sapiens TLX1 in Comparative Toxicogenomics Database, through Pathway Commons

TLX1 is affected by 4,4'-sulfonyldiphenol [PMID 31601247]; N-Nitrosopyrrolidine [PMID 32234424]; O-methyleugenol [PMID 32234424]; aflatoxin B1 [PMID 27153756]; benzo[a]pyrene [PMID 27901495, 32234424]; bisphenol A [PMID 31601247]; mono(2-ethylhexyl) phthalate [PMID 36695872].